MNXR97173: DATP diphosphatase, mitochondrial

Reaction: diphosphate + H(+) + dAMP = dATP + H2O
Mass and charge balanced.
Compounds:
- diphosphate (MNXM11; chebi:33019), HO7P2, charge -3, SMILES [H]OP(=O)([O-])OP(=O)([O-])[O-]
- H(+) (MNXM1; mnx:PROTON), H, charge 1, SMILES [H+]
- dAMP (MNXM432; chebi:58245), C10H12N5O6P, charge -2, SMILES NC1=NC=NC2=C1N=CN2[C@H]1C[C@H](O)[C@@H](COP(=O)([O-])[O-])O1
- dATP (MNXM286; chebi:61404), C10H12N5O12P3, charge -4, SMILES NC1=NC=NC2=C1N=CN2[C@H]1C[C@H](O)[C@@H](COP(=O)([O-])OP(=O)([O-])OP(=O)([O-])[O-])O1
- H2O (WATER; mnx:WATER), H2O, charge 0, SMILES [H]O[H]
EC numbers: 3.6.1; 3.6.1.-; 3.6.1.19 (Transferred entry: 3.6.1.9); 3.6.1.23 (dUTP diphosphatase); 3.6.1.55 (8-oxo-dGTP diphosphatase); 3.6.1.8 (ATP diphosphatase); 3.6.1.9 (nucleotide diphosphatase); 3.6.1.M7

The same reaction in each source database:
- BiGG DATPDPm (DATP diphosphatase, mitochondrial): H+ + Diphosphate + DAMP C10H12N5O6P = H2O H2O + DATP C10H12N5O12P3
- BiGG DATPDPn (DATP diphosphatase, nuclear): H+ + Diphosphate + DAMP C10H12N5O6P = H2O H2O + DATP C10H12N5O12P3
- BiGG NTPP5 (Nucleoside triphosphate pyrophosphorylase (datp)): DAMP C10H12N5O6P + H+ + Diphosphate = DATP C10H12N5O12P3 + H2O H2O
- MetaCyc RXN0-384: dATP + H2O => dAMP + diphosphate + H+
- Rhea 28334: dATP + H2O = dAMP + diphosphate + H(+)
- SABIO-RK 10433: H2O + dATP = dAMP + Diphosphate
- ModelSEED rxn09013 (RXN0-384.c; Nucleoside triphosphate pyrophosphorylase (datp); datp pyrophosphorylase): H2O + dATP = PPi + 2 H+ + dAMP
- ModelSEED rxn32714 (RXN0-384; Nucleoside triphosphate pyrophosphorylase (datp); datp pyrophosphorylase; rxn1426_m): H2O + dATP = PPi + 2 H+ + dAMP
